Regulon: RpoN regulon
Species: Desulfomicrobium baculatum DSM 4028
Database: RegPrecise 3
Biological process: Zinc homeostasis; Nitrogen metabolism; Motility; Metabolite transport; Intercellular adhesion; Cell wall metabolism
Regulator family: Sigma54
Regulator locus tag: Dbac_0150
Regulog: RpoN - Desulfovibrionales
Regulator type: Transcription factor
Size: 156 genes in 57 operons
Method: comparative genomics reconstruction; positions are relative to the first gene's start codon

Regulated operons:
- Dbac_1772. Site: GCTGGCCCGAAATCTGCTA at -70 (score 4.4). Genes: Dbac_1772: hypothetical protein.
- Dbac_2588. Site: AATGGCACAATTCTTTCAT at -49 (score 4.3). Genes: Dbac_2588: type IV pilus assembly PilZ.
- Dbac_2264-Dbac_2265-Dbac_2266-Dbac_2267-Dbac_2268-Dbac_2269-Dbac_2270-Dbac_2271-Dbac_2272-Dbac_2273. Site: GCTGGCATGGTCTTTGCCT at -101 (score 5.2). Genes: Dbac_2264: protein of unknown function DUF81; Dbac_2265: hypothetical membrane protein; Dbac_2266: putative sigma54 specific transcriptional regulator; Dbac_2267: hypothetical protein; Dbac_2268: integral membrane sensor signal transduction histidine kinase; Dbac_2269: response regulator receiver protein; Dbac_2270: hypothetical protein; Dbac_2271: Response regulator containing CheY-like receiver, AAA-type ATPase, and DNA-binding domains; Dbac_2272: response regulator receiver sensor signal transduction histidine kinase; Dbac_2273: Response regulator containing CheY-like receiver, AAA-type ATPase, and DNA-binding domains.
- dtcP-dctM-Dbac_1590. Site: GATGGCATGCATTCTGCTC at -109 (score 4.9). Genes: dtcP (Dbac_1588): TRAP-type C4-dicarboxylate transport system, periplasmic component; dctM (Dbac_1589): TRAP dicarboxylate transporter, DctM subunit; Dbac_1590: amidohydrolase family protein.
- Dbac_1587-Dbac_1586-Dbac_1585. Site: ATTGGCACAGAGAATGCTC at -156 (score 4.3). Genes: Dbac_1587: Pyruvate formate-lyase (EC 2.3.1.54); Dbac_1586: Pyruvate formate-lyase activating enzyme (EC 1.97.1.4); Dbac_1585: PAS modulated sigma54 specific transcriptional regulator, Fis family.
- Dbac_3025. Site: GGTGGCATCAAAGTTGCTA at -73 (score 4.2). Genes: Dbac_3025: TPR repeat-containing protein.
- Dbac_2669-Dbac_2670-Dbac_2671-Dbac_2672-Dbac_2673. Site: CATGGCACGCGCCTTGTTT at -55 (score 5). Genes: Dbac_2669: hypothetical protein; Dbac_2670: hypothetical protein; Dbac_2671: Sulfate permease and related transporters (MFS superfamily); Dbac_2672: hypothetical protein; Dbac_2673: TSUP family transporter.
- adh. Site: TCTGGCCTCATTCTTGCCT at -88 (score 4.7). Genes: adh (Dbac_3326): alcohol dehydrogenase, iron-containing( EC:1.1.1.1 ).
- Dbac_2155-Dbac_2156. Site: TTTGGAATGCTCCTTGCTT at -282 (score 5.3). Genes: Dbac_2155: Hydrolase, UxaA family; Dbac_2156: Altronate dehydratase.
- Dbac_2146. Site: CTTGGAACGCTCTTTGCTC at -113 (score 5.2). Genes: Dbac_2146: 6-phosphogluconate dehydrogenase NAD-binding.
- hdrC-hdrB-hdrA-hdrD-Dbac_0852-Dbac_0853-Dbac_0854-Dbac_0855. Site: TATGGCACTAAATCTGCTT at -149 (score 4.4). Genes: hdrC (Dbac_0848): CoB--CoM heterodisulfide reductase subunit C (EC 1.8.98.1); hdrB (Dbac_0849): CoB--CoM heterodisulfide reductase subunit B (EC 1.8.98.1); hdrA (Dbac_0850): CoB--CoM heterodisulfide reductase subunit A (EC 1.8.98.1); hdrD (Dbac_0851): CoB--CoM heterodisulfide reductase subunit D (EC 1.8.98.1); Dbac_0852: Coenzyme F420-reducing hydrogenase, beta subunit; Dbac_0853: heterodisulfide reductase, iron-sulfur binding subunit, putative; Dbac_0854: Heterodisulfide reductase, cytochrome reductase subunit; Dbac_0855: Rubrerythrin.
- pspA-pspB-pspC. Site: ACTGGCATGATCTCTGCTC at -61 (score 4.7). Genes: pspA (Dbac_1225): Phage shock protein A; pspB (Dbac_1224): phage shock protein B; pspC (Dbac_1223): Phage shock protein C.
- flhA. Site: CCTGGCACGCGCCTTGTAT at -144 (score 4.9). Genes: flhA (Dbac_3471): Flagellar biosynthesis pathway, component FlhA.
- Dbac_2656-Dbac_2655-Dbac_2654-Dbac_2653. Site: TGTGGCAGGTCTTTTGCTT at -84 (score 4.9). Genes: Dbac_2656: membrane protein, putative; Dbac_2655: hypothetical protein; Dbac_2654: PAS/PAC sensor signal transduction histidine kinase; Dbac_2653: Two component, sigma54 specific, transcriptional regulator, Fis family.
- zraS-zraR. Site: TCAGGCAGGGTATTTGCTA at -112 (score 4.3). Genes: zraS (Dbac_1016): Sensor protein of sigma-54-dependent two-component system; zraR (Dbac_1017): Two component, sigma54 specific, transcriptional regulator, Fis family.
- amt-glnB. Site: TTTGGCACTGCCTGTGCTT at -56 (score 4.8). Genes: amt (Dbac_3049): Ammonium transporter; glnB (Dbac_3050): Nitrogen regulatory protein P-II.
- Dbac_0116. Site: ATGGGTACCAATCTTGCTT at -45 (score 4.1). Genes: Dbac_0116: UDP-N-acetylglucosamine pyrophosphorylase related protein.
- fliK-flgD-flgE. Sites: TCTGGTCCGGGATGTGCAC at -85 (score 3.8); TTTGGCCCGCCTTTTGATC at -44 (score 4.8). Genes: fliK (Dbac_2434): Flagellar hook-length control protein FliK; flgD (Dbac_2433): Flagellar basal-body rod modification protein FlgD; flgE (Dbac_2432): Flagellar hook protein FlgE.
- flhF-fleN-fliA-cheY-fliL-Dbac_3465-Dbac_3464. Site: CCTGGCCCGTTTTTTGCCA at -95 (score 4.8). Genes: flhF (Dbac_3470): Flagellar biosynthesis protein FlhF; fleN (Dbac_3469): Flagellar synthesis regulator FleN; fliA (Dbac_3468): RNA polymerase, sigma 28 subunit, FliA/WhiG; cheY (Dbac_3467): Chemotaxis regulator - transmits chemoreceptor signals to flagelllar motor components CheY; fliL (Dbac_3466): Flagellar biosynthesis protein FliL; Dbac_3465: hypothetical protein; Dbac_3464: hypothetical protein.
- DVU0518-flgK-flgL-csrA-fliW. Site: ACTGGTCGGGATTTTGCAA at -106 (score 4). Genes: DVU0518 (Dbac_2404): FlgN family protein; flgK (Dbac_2403): flagellar hook-associated protein FlgK; flgL (Dbac_2402): Flagellar hook-associated protein FlgL; csrA (Dbac_2401): carbon storage regulator, CsrA; fliW (Dbac_2400): Flagellar assembly factor FliW.
- Dbac_2224-Dbac_2223-Dbac_2222-Dbac_2221-Dbac_2220-exeA. Site: CCGGGCATTGAACTTGCTC at -311 (score 3.9). Genes: Dbac_2224: PEP-CTERM system TPR-repeat lipoprotein; Dbac_2223: Exopolysaccharide production protein Pss (pss); Dbac_2222: polysaccharide export protein, PEP-CTERM sytem-associated; Dbac_2221: Lipopolysaccharide biosynthesis chain length determinant protein; Dbac_2220: Protein-tyrosine kinase (EC 2.7.1.112); exeA (Dbac_2219): Secretion ATPase, PEP-CTERM locus subfamily.
- Dbac_0547. Site: TCTGGCATGGGATCTGCTT at -44 (score 4.8). Genes: Dbac_0547: hypothetical protein.
- nifV. Site: CGTGGCATCGACCATGCAA at -57 (score 4.2). Genes: nifV (Dbac_0833): Pyruvate carboxyltransferase.
- lldG-lldEF. Site: GCTGGCACGCATCCTGCCT at -53 (score 5). Genes: lldG (Dbac_1728): L-lactate dehydrogenase, hypothetical protein subunit LldG; lldEF (Dbac_1729): L-lactate dehydrogenase, Fe-S oxidoreductase subunit LldE / L-lactate dehydrogenase, Iron-sulfur cluster-binding subunit LldF.
- por-lldP-glcD-glcF-pta-ackA. Site: AGTGGCACAAAACTTGTTT at -91 (score 4.3). Genes: por (Dbac_1044): Pyruvate-flavodoxin oxidoreductase (EC 1.2.7.-); lldP (Dbac_1045): L-lactate permease; glcD (Dbac_1046): Glycolate dehydrogenase (EC 1.1.99.14), subunit GlcD; glcF (Dbac_1047): Glycolate dehydrogenase (EC 1.1.99.14), iron-sulfur subunit GlcF; pta (Dbac_1048): Phosphate acetyltransferase (EC 2.3.1.8); ackA (Dbac_1049): Acetate kinase (EC 2.7.2.1).
- zraP. Site: TCTGGCACGGCACTTGATA at -63 (score 4.8). Genes: zraP (Dbac_1014): Zinc resistance-associated protein.
- glnN. Site: TGTGGCATCTGAATTGCTT at -89 (score 4.4). Genes: glnN (Dbac_1496): Glutamine synthetase type III, GlnN (EC 6.3.1.2).
- lpxC. Site: TCTGGCATGAAGTTTGATA at -29 (score 4.4). Genes: lpxC (Dbac_2789): UDP-3-O-[3-hydroxymyristoyl] N-acetylglucosamine deacetylase (EC 3.5.1.-).
- fliD-fliS. Site: TCTGGCACCAGGTTTGCTC at -64 (score 4.7). Genes: fliD (Dbac_2386): Flagellar hook-associated protein FliD; fliS (Dbac_2387): Flagellin-specific chaperone FliS.
- Dbac_2236. Site: GCTGGTACGTTCGTTGCTA at -115 (score 4.6). Genes: Dbac_2236: type IV pilus assembly PilZ.
- Dbac_2145-Dbac_2144-Dbac_2143. Site: TATGGCATGCCATCTGCTT at -84 (score 5). Genes: Dbac_2145: Formate C-acetyltransferase; Dbac_2144: glycyl-radical enzyme activating protein family; Dbac_2143: PAS modulated sigma54 specific transcriptional regulator, Fis family.
- Dbac_1753. Site: CCCGGCATATATTTTGCTA at -84 (score 4.5). Genes: Dbac_1753: type IV pilus assembly PilZ.
- nifA-2. Site: TGCGGCATCCTTGTTGCTT at -29 (score 4.7). Genes: nifA-2 (Dbac_0594): transcriptional regulator, NifA subfamily, Fis Family.
- fliC. Site: CAAGGCCCGCAAACTGCTC at -64 (score 3.8). Genes: fliC (Dbac_2385): flagellin domain protein.
- Dbac_1721. Site: CTTGGCAACAAACTTGCTA at -62 (score 4.4). Genes: Dbac_1721: GGDEF domain protein.
- Dbac_2944. Site: CCTGGCACGGCCCTTGCCT at -62 (score 5.3). Genes: Dbac_2944: hypothetical protein.
- Dbac_3048-Dbac_3047-Dbac_3046. Site: TATGGCACCGTCCTTGCTC at -45 (score 5.2). Genes: Dbac_3048: ammonium transporter; Dbac_3047: nitrogen regulatory protein P-II; Dbac_3046: UTP-GlnB uridylyltransferase, GlnD.
- Dbac_2231. Site: ATTGGCATGGACCATGCTT at -65 (score 5). Genes: Dbac_2231: protein of unknown function DUF1555.
- Dbac_2235. Site: TTTGGCACGGTCGATGCAT at -63 (score 5). Genes: Dbac_2235: protein of unknown function DUF1555.
- flgE. Site: CATGGACCCATTCCTGCAT at -84 (score 4.1). Genes: flgE (Dbac_1614): Flagellar hook protein FlgE.
- Dbac_0691-Dbac_0692. Site: GCTGGCATGAATGTTGATT at -67 (score 4.4). Genes: Dbac_0691: hypothetical protein; Dbac_0692: hypothetical protein.
- Dbac_2976-Dbac_2975. Site: GTTGGCATGAATCTGGCTC at -40 (score 4.4). Genes: Dbac_2976: OmpA/MotB domain protein; Dbac_2975: MotA/TolQ/ExbB proton channel.
- flaB1. Site: AATGGCATTCTGTGTGCAA at -53 (score 4.1). Genes: flaB1 (Dbac_2430): Flagellin (flaB1).
- nifH-glnB-3-glnB-2-nifD-nifK-DvMF_2618-Dbac_0840-nifE-nifN-nifB. Site: TTTGGCACGCCCGTTGCCC at -81 (score 5.1). Genes: nifH (Dbac_0834): Nitrogenase (molybdenum-iron) reductase and maturation protein NifH; glnB-3 (Dbac_0835): Nitrogen regulatory protein P-II; glnB-2 (Dbac_0836): Nitrogen regulatory protein P-II; nifD (Dbac_0837): Nitrogenase (molybdenum-iron) alpha chain (EC 1.18.6.1); nifK (Dbac_0838): Nitrogenase (molybdenum-iron) beta chain (EC 1.18.6.1); DvMF_2618 (Dbac_0839): Nitrogenase FeMo-cofactor synthesis FeS core scaffold and assembly protein NifB; Dbac_0840: Ferredoxin, 2Fe-2S; nifE (Dbac_0841): Nitrogenase FeMo-cofactor scaffold and assembly protein NifE; nifN (Dbac_0842): Nitrogenase FeMo-cofactor scaffold and assembly protein NifN; nifB (Dbac_0843): Nitrogenase FeMo-cofactor synthesis FeS core scaffold and assembly protein NifB.
- ald. Site: TGTGGTAAGCTTTTTGCCA at -67 (score 4.4). Genes: ald (Dbac_3071): Alanine dehydrogenase (EC 1.4.1.1).
- Dbac_0313-Dbac_0314-Dbac_0315-Dbac_0316. Site: GTTGGCATGTGCGTTGCTT at -85 (score 4.9). Genes: Dbac_0313: response regulator receiver protein; Dbac_0314: response regulator receiver protein; Dbac_0315: hypothetical membrane protein; Dbac_0316: hypothetical membrane protein.
- Dbac_0448-Dbac_0447. Site: CATGGCACCGCATTTGCTT at -96 (score 5). Genes: Dbac_0448: Protein of unknown function CGGC region; Dbac_0447: nitrogen-fixing NifU-like N-terminal domain protein.
- Dbac_2301-mrp. Site: GGCGGCACGGCTCATGCTT at -43 (score 4.7). Genes: Dbac_2301: hypothetical protein; mrp (Dbac_2300): Cytosolic Fe-S cluster assembling factor NBP35.
- Dbac_0245. Site: CTTGGTATCTATCTTGCTT at -46 (score 4.6). Genes: Dbac_0245: lipoprotein, putative.
- flgF-flgG-flgA-flgH-flgI-flgJ. Site: ACTGGCCTGGTATTTGCTC at -46 (score 4.8). Genes: flgF (Dbac_2410): Flagellar basal-body rod protein FlgF; flgG (Dbac_2409): Flagellar basal-body rod protein FlgG; flgA (Dbac_2408): Flagellar basal-body P-ring formation protein FlgA; flgH (Dbac_2407): Flagellar L-ring protein FlgH; flgI (Dbac_2406): Flagellar P-ring protein FlgI; flgJ (Dbac_2405): Flagellar protein FlgJ [peptidoglycan hydrolase] (EC 3.2.1.-).
- fliR-flhB-flhA. Site: TCTGGTCCGCGTTTTGCTG at -30 (score 4.7). Genes: fliR (Dbac_3473): Flagellar biosynthesis protein FliR; flhB (Dbac_3472): Flagellar biosynthesis protein FlhB; flhA (Dbac_3471): Flagellar biosynthesis protein FlhA.
- Dbac_0370-Dbac_0369-Dbac_0368-Dbac_0367-Dbac_0366-Dbac_0365. Site: ATTGGGCAGGCGGTTGCTT at -62 (score 3.7). Genes: Dbac_0370: putative dTDP-glucose 4,6-dehydratase; Dbac_0369: DegT/DnrJ/EryC1/StrS aminotransferase; Dbac_0368: UDP-N-acetylglucosamine 2-epimerase; Dbac_0367: N-acetylneuraminate synthase; Dbac_0366: acetyltransferase; Dbac_0365: nucleotidyl transferase domain protein.
- flgB-flgC-fliE-fliF-fliG-fliH-fliI. Site: TCTGGAATGGTCATTGCAA at -91 (score 4.7). Genes: flgB (Dbac_3026): Flagellar basal-body rod protein FlgB; flgC (Dbac_3027): Flagellar basal-body rod protein FlgC; fliE (Dbac_3028): Flagellar hook-basal body complex protein FliE; fliF (Dbac_3029): Flagellar M-ring protein FliF; fliG (Dbac_3030): Flagellar motor switch protein FliG; fliH (Dbac_3031): Flagellar assembly protein FliH; fliI (Dbac_3032): flagellar protein export ATPase FliI.
- fliJ-flbB-truA-Dbac_2252. Site: TTGTGCACGCTTTTTGCTA at -29 (score 4.5). Genes: fliJ (Dbac_2249): Flagellar biosynthesis chaperone FliJ; flbB (Dbac_2250): Flagellar protein FlbB; truA (Dbac_2251): tRNA pseudouridine synthase A (EC 4.2.1.70); Dbac_2252: Flagellin, putative.
- Dbac_2476. Site: CTTGGCAGGGACTTTGCTT at -47 (score 5). Genes: Dbac_2476: hypothetical protein.
- zraP-Dbac_2712-Dbac_2713. Site: ATTGGCACGGCGTCTGCTA at -81 (score 5). Genes: zraP (Dbac_2711): Zinc resistance-associated protein; Dbac_2712: PAS/PAC sensor signal transduction histidine kinase; Dbac_2713: two component, sigma54 specific, transcriptional regulator, Fis family.
- Dbac_0116. Site: ATGGGTACCAATCTTGCTT at -45 (score 4.1). Genes: Dbac_0116: UDP-N-acetylglucosamine pyrophosphorylase related protein.
